Reaction: NADP+ + (R)-3-Hydroxydodecanoyl-[acp] <-> H+ + NADPH + 3-Oxododecanoyl-[acp] (SABIO-RK)